tll1 (ZFIN:ZDB-GENE-041020-1)
GO-CAM causal activity model. Organism: Danio rerio.

Annotated activities:
- tll1 has metallopeptidase activity [direct assay: PMID 9395394]
- tll1 acts causally upstream of or within positive regulation of BMP signaling pathway [mutant phenotype: PMID 10375503]
- tll1 acts causally upstream of or within proteolysis [direct assay: PMID 9395394]
- tll1 acts causally upstream of or within embryonic caudal fin morphogenesis [mutant phenotype: PMID 9395394]
- tll1 acts causally upstream of or within dorsal/ventral pattern formation [mutant phenotype: PMID 16530746]
- tll1 acts causally upstream of or within mesoderm formation [mutant phenotype: PMID 10375503]
- tll1 acts causally upstream of or within post-anal tail morphogenesis [genetic interaction: PMID 21610036]
- tll1 acts causally upstream of or within endothelial cell development [mutant phenotype: PMID 10375503]
- tll1 acts causally upstream of or within determination of ventral identity [mutant phenotype: PMID 9395394]
- tll1 acts causally upstream of or within embryonic hemopoiesis [mutant phenotype: PMID 9395394]
- tll1 acts causally upstream of or within blood vessel development [mutant phenotype: PMID 10375503]
- tll1 has peptidase activity [direct assay: PMID 16518392]
- tll1 has protein binding; input szl [physical interaction: PMID 16518392]
- tll1 has zinc ion binding [sequence similarity: PMID 9395394]
Other statements:
- tll1 (located in extracellular region) [author statement without traceable support: PMID 10375503]